purine nucleotides degradation I (plants)

Organism: Arabidopsis thaliana
Source: AraCyc PMN 17

Reaction steps:
[guanosine nucleotides degradation II]
1. GMP + H2O => guanosine + phosphate (EC 3.1.3.5; RXN-7609)
   no enzyme is linked to this step in the database
2. guanosine + H2O => D-ribofuranose + guanine (EC 3.2.2.1; RXN0-366)
   no enzyme is linked to this step in the database
3. H+ + H2O + guanine => xanthine + ammonium (EC 3.5.4.3; GUANINE-DEAMINASE-RXN)
   no enzyme is linked to this step in the database
4. xanthine + NAD+ + H2O <=> urate + NADH + H+ (EC 1.17.1.4; RXN0-901)
   enzyme: xanthine dehydrogenase, encoded by AT4G37500, AT4G31196, AT3G04390, AT4G02180, AT4G34900
   enzyme: xanthine dehydrogenase, encoded by AT4G34890; evidence: PMID 14726515. Note: Arabidopsis has two xanthine dehydrogenase genes, AtXDH1 (At4G34890) and AtXDH2 (At4G34900) that are tandemly duplicated and highly homologous. Both genes are ubiquitously expressed, with AtXDH1 showing altered transcript level in response to aging, senescence, salt and cold stress, and ABA treatment. Both proteins contain a N-terminal domain for binding of two iron-sulfur clusters of the [2Fe-2S] type, followed by a FAD/NAD binding domain, and a C-terminal Moco binding domain. Heterologous expression and characterization of AtXDH1 indicated it is a strict dehydrogenase, not an oxidase. NAD+ but not molecular oxygen acted as the electron acceptor. The enzyme efficiently catalyzes the oxidation of both hypoxanthine and xanthine.
[guanosine nucleotides degradation I]
5. H+ + H2O + guanosine => ammonium + xanthosine (EC 3.5.4.15; GUANOSINE-DEAMINASE-RXN)
   enzyme: guanosine deaminase, encoded by AT3G05300, AT5G28050
   follows step 1
6. xanthosine + H2O => D-ribofuranose + xanthine (EC 3.2.2.1; RXN0-363)
   enzyme: xanthosine nucleosidase, encoded by URH1 (AT2G36310); evidence: PMID 21235647, 19293370. Note: Uridine ribohydrolase, a critical enzyme for uridine degradation, has only been recently cloned from Arabidopsis An in vitro assay with the recombinant protein revealed that uridine is the preferred substrate CITS: [19293370]|.. xanthosine was also somewhat favored with a maximal catalytic activity only about 6-fold lower than for uridine [PMID 21235647]. Inosine was hydrolyzed at a much lower rate, and adenosine was even less effective as a substrate. NSH1/URH1 can also act on methyluridine [PMID 21235647]. Cytidine was not metabolized as a substrate [PMID 19293370]. Arabidopsis NSH1 over-expression mutants have an increased capability to degrade imported uridine. miRNA- repressed mutants had decreased ability to degrade uridine [PMID 19293370].
[adenosine nucleotides degradation I]
7. H+ + AMP + H2O => IMP + ammonium (EC 3.5.4.17, 3.5.4.6; AMP-DEAMINASE-RXN)
   enzyme: AMP deaminase, encoded by AT2G38280
8. IMP + H2O + NAD+ <=> XMP + NADH + H+ (EC 1.1.1.205; IMP-DEHYDROG-RXN)
   enzyme: IMP dehydrogenase, encoded by AT1G79470, AT1G16350
9. XMP + H2O => xanthosine + phosphate (EC 3.1.3.5; XMPXAN-RXN)
   no enzyme is linked to this step in the database
10. IMP + H2O => inosine + phosphate (EC 3.1.3.99, 3.1.3.5; RXN-7607)
   no enzyme is linked to this step in the database
   follows step 7
11. inosine + H2O => D-ribofuranose + hypoxanthine (EC 3.2.2.2; INOSINE-NUCLEOSIDASE-RXN)
   enzyme: inosine nucleosidase, encoded by AT5G18890, AT5G18870
   enzyme: inosine nucleosidase, encoded by NSH2 (AT1G05620); located in cytosol; evidence: PMID 21235647. Note: NSH2 appears to act as an inosine-specific purine nucleosidase. Attempts to express it in a heterologous system for enzymatic characterization failed, but, overexpression of the NSH2 gene in Arabidopsis thaliana led to more than a doubling of the inosine hydrolysis activity. No other pyrimidine or purine tested in hydrolysis assays appeared to be used as substrates [PMID 21235647]. Transient over-expression of a GFP-tagged version of NSH2 in onion epidermal cells indicates that this enzyme localizes to the cytoplasm. Transcript expression analyses reveal an increase in NSH2 levels in older leaves suggesting that this protein may play a role in purine catabolic processes during leaf senescence [PMID 21235647].
   enzyme: inosine nucleosidase, encoded by NSH3 (AT5G18860); located in extracellular space, cell wall (sensu Viridiplantae); evidence: PMID 21235647. Note: NSH3 is a extracellular purine nucleosidase that appears to catalyze the hydrolysis of inosine and adenosine [PMID 21235647, 14595688, 15769804]. Although its function has not been confirmed through in vitro assays, the inosine and adenosine hydrolase activities observed in the Arabidopsis thaliana apoplast are almost completely lost in plants lacking NSH3. The enzymatic activity observed in wild type apoplasts yielded a tenfold lower maximal catalytic activity with adenosine than with inosine. Nevertheless, NSH3 may be involved in the salvage of extracellular adenosine created through extracellular ATP signaling. Consistent with that hypothesis, NSH3 transcript levels rise in response to jasmonic acid and wounding, two stimuli that may be linked to extracellular purine metabolism [PMID 21235647].
   enzyme: inosine nucleosidase, encoded by URH1 (AT2G36310); evidence: PMID 21235647, 19293370. Note: Uridine ribohydrolase, a critical enzyme for uridine degradation, has only been recently cloned from Arabidopsis An in vitro assay with the recombinant protein revealed that uridine is the preferred substrate CITS: [19293370]|.. xanthosine was also somewhat favored with a maximal catalytic activity only about 6-fold lower than for uridine [PMID 21235647]. Inosine was hydrolyzed at a much lower rate, and adenosine was even less effective as a substrate. NSH1/URH1 can also act on methyluridine [PMID 21235647]. Cytidine was not metabolized as a substrate [PMID 19293370]. Arabidopsis NSH1 over-expression mutants have an increased capability to degrade imported uridine. miRNA- repressed mutants had decreased ability to degrade uridine [PMID 19293370].
12. hypoxanthine + NAD+ + H2O => xanthine + NADH + H+ (EC 1.17.1.4; RXN-7682)
   enzyme: xanthine dehydrogenase, encoded by AT4G34890; inhibited by allopurinol, potassium cyanide, p-hydroxymercuribenzoate; evidence: PMID 14726515. Note: Arabidopsis has two xanthine dehydrogenase genes, AtXDH1 (At4G34890) and AtXDH2 (At4G34900) that are tandemly duplicated and highly homologous. Both genes are ubiquitously expressed, with AtXDH1 showing altered transcript level in response to aging, senescence, salt and cold stress, and ABA treatment. Both proteins contain a N-terminal domain for binding of two iron-sulfur clusters of the [2Fe-2S] type, followed by a FAD/NAD binding domain, and a C-terminal Moco binding domain. Heterologous expression and characterization of AtXDH1 indicated it is a strict dehydrogenase, not an oxidase. NAD+ but not molecular oxygen acted as the electron acceptor. The enzyme efficiently catalyzes the oxidation of both hypoxanthine and xanthine.

Genes (16): AT4G37500, AT4G31196, AT3G04390, AT4G02180, XDH1, XDH2, AT3G05300, AT5G28050, URH1, FAC1, AT1G79470, AT1G16350, NSH4, URH2, NSH3, NSH5

Identifier: PWY-5044
Pathway class: Purine Nucleotide Degradation
Sub-pathways: superpathway of guanosine nucleotides degradation (plants); adenosine nucleotides degradation I
Linked pathways: urate -> urate conversion to allantoin I
